Pathway figure: NEDD8 (neural precursor cell-expressed developmentally down-regulated-8) conjugation pathway, neddylation
Paper: Neddylation, a novel paradigm in liver cancer. Teresa Cardoso Delgado, et al. Transl Gastroenterol Hepatol. 2018;3:37. PMC6044031, F2
Candidate Homo sapiens genes, from OCR of the figure and alias matching: NEDD8, UBE2M, NAE1, SENP8
